EC 1.8.4.2: protein-disulfide reductase (glutathione) (BRENDA) (part 1 of 4)
Reaction: 2 glutathione +
Synonyms: BbdC, BdbD, CatA protein, ccdA associated thiol-disulfide oxidoreductase, DcbA, desulfothioredoxin, disulphide interchange enzyme, DsbB, Dtrx, ERp57, GIT, glutathione-insulin transhydrogenase, glutathione-protein disulfide oxidoreductase, GSH-dependent protein disulfide oxidoreductase, GSH-insulin transhydrogenase, insulin reductase, More, protein disulfide reductase (glutathione), protein disulfide transhydrogenase, protein-disulfide interchange enzyme, protein-disulfide isomerase/oxidoreductase, reductase, protein disulfide (glutathione), ResA, SdbA, StoA, TDOR, thiol disulfide oxidoreductase, thiol-disulfide oxidoreductase, thiol-protein disulphide oxidoreductase, thiol:disulfide oxidoreductase, thiol:protein-disulfide oxidoreductase, WhiB1, WhiB1/Rv3219, YkuV
BRENDA pathways: glutathione metabolism; non-pathway related
KEGG pathways: Cysteine and methionine metabolism; Glutathione metabolism
MetaCyc pathways: glutathione-peroxide redox reactions

Protein in Rattus norvegicus: studied in [Ibbetson 1976, Varandani 1989, Varandani 1978, Morris 1988, Chowdhary 1983, Hern 1983a, Spolter 1968, Varandani 1972, Chandler 1972, Varandani 1973a, Ansorge 1973, Varandani 1973b, Hern 1983b, Roth 1981a, Barbieri 1982, Kohnert 1976, Varandani 1976]; Wistar rat; sand rat, i.e. Psammomys obesus [Kohnert 1974]
Reaction and mechanism in Rattus norvegicus: 2 glutathione + protein-disulfide = glutathione-disulfide + protein-dithiol (random and allosteric mechanism via multiple distinct reaction sites) [Varandani 1978]; 2 glutathione + protein-disulfide = glutathione-disulfide + protein-dithiol (high similarity between enzymes of different species and sources, respectively) [Varandani 1972]
Natural substrates and products in Rattus norvegicus: GSH + protein disulfide -> GSSG + protein-dithiol (physiological function) [Varandani 1989]; GSH + protein disulfide -> GSSG + protein-dithiol (reductive degradation and assembly of proteins) [Varandani 1989]; GSH + protein disulfide -> GSSG + protein-dithiol (modulation of enzymatic activity from latent to active form and vice versa) [Varandani 1989]; GSH + protein disulfide -> GSSG + protein-dithiol (feedback control via insulin in the liver) [Varandani 1989, Morris 1988]; GSH + protein disulfide -> GSSG + protein-dithiol (enzyme not directly involved in the subcellular processing of receptor-bound internalized insulin) [Chowdhary 1983]; GSH + protein disulfide -> GSSG + protein-dithiol (initial step in sequential insulin degradation) [Hern 1983a, Varandani 1973b]; GSH + protein disulfide -> GSSG + protein-dithiol [Roth 1981a]
Substrates and products in Rattus norvegicus: GSH + protein disulfide -> GSSG + protein-dithiol [Ibbetson 1976, Varandani 1989, Varandani 1978, Morris 1988, Chowdhary 1983, Hern 1983a, Spolter 1968, Varandani 1972, Chandler 1972, Varandani 1973a, Ansorge 1973, Varandani 1973b, Hern 1983b, Kohnert 1974, Barbieri 1982, Kohnert 1976, Varandani 1976]; glutathione-insulin transhydrogenase EC 1.8.4.2 and protein disulfide-isomerase EC 5.3.4.1 activities are not both catalyzed by a single enzyme species [Ibbetson 1976]; 2,3-dimercaptopropanol + protein disulfide -> 2,3-dimercaptopropanol disulfide + protein-dithiol [Varandani 1989]; cysteamine + protein disulfide -> ? [Varandani 1989]; dihydrolipoic acid + protein disulfide -> ? [Varandani 1989]; GSH + insulin -> GSSG + reduced insulin chain A and B (proinsulin) [Varandani 1989, Varandani 1978]; GSH + oxytoxin -> ? [Varandani 1989, Varandani 1978]; GSH + vasopressin -> ? [Varandani 1989, Varandani 1978]; the two activities, cleavage and formation of protein-disulfide bonds, present alternate activities of the same enzyme [Varandani 1989, Varandani 1978]; immunoglobulin IgM and IgG [Varandani 1989, Varandani 1978]; scrambled lysozyme [Varandani 1989, Varandani 1978]; thiol:protein-disulfide oxidoreductase EC 1.8.4.2 and thiol:protein-disulfide isomerase EC 5.3.4.1 are immunological identical [Varandani 1989, Varandani 1978]; enzyme also catalyzes reactivation and folding of protein containing incorrectly paired disulfide bond, e.g.: scrambled ribonuclease [Varandani 1989, Varandani 1978]; scrambled trypsin inhibitor and proinsulin [Varandani 1978]; 2-mercaptoethanol + protein disulfide -> 2-mercaptoethanol disulfide + protein-dithiol [Spolter 1968]; dihydrolipoamide + protein disulfide -> ? [Spolter 1968]; dihydrolipoate + protein disulfide -> ? [Spolter 1968]; dithiothreitol + protein disulfide -> ? [Spolter 1968]; L-cysteine + protein disulfide -> cystine + protein-dithiol [Spolter 1968]; reduced dithiothreitol + NADP+ <=> oxidized dithiothreitol + NADPH + H+ [Spolter 1968]; thioglycolic acid + protein disulfide -> ? [Kohnert 1974]; reduction of ricin and other plant thiols [Barbieri 1982]
Metals and ions in Rattus norvegicus: Cs+ (0.3 M: activates) [Spolter 1968]; Mn2+ (1 mM: activates) [Spolter 1968]
Activators (+) in Rattus norvegicus: Chelating agents (e.g. EDTA, EGTA, 8-hydroxyquinoline, 1,10-phenanthroline, activation) [Varandani 1989]; EDTA (and other chelating agents activate) [Varandani 1989]; overview [Varandani 1989]; phosphatidylethanolamine (activates at low concentration) [Varandani 1989, Morris 1988, Chandler 1972]; deoxycholate (activating the enzyme membrane-bound in the microsomal fraction) [Varandani 1978]; Triton X-100 (activating the enzyme membrane-bound in the microsomal fraction) [Varandani 1978]; EDTA (5 mM: inhibition) [Spolter 1968]; Phospholipids (slight activation by all phospholipids tested except for phosphatidic acid and phosphatidylserine, highest activation by phosphatidylethanolamine) [Varandani 1976]
Inhibitors (-) in Rattus norvegicus: Aprotinin [Varandani 1989]; bacitracin [Varandani 1989]; Ca2+ (slight) [Varandani 1989]; Cu2+ [Varandani 1989]; Hg2+ [Varandani 1989]; lysolecithin [Varandani 1989, Varandani 1978]; overview [Varandani 1989]; Ni2+ (slight) [Varandani 1989]; phosphatidic acid [Varandani 1989, Varandani 1978, Varandani 1976]; Se2+ [Varandani 1989]; Zn2+ [Varandani 1989]; deoxycholate (inhibitory for the solubilized enzyme) [Varandani 1978]; Triton X-100 (inhibitory for the solubilized enzyme) [Varandani 1978]; cysteine (at high concentration) [Spolter 1968]; EDTA (50% inhibition at 5 mM) [Spolter 1968]; iodoacetate [Varandani 1972]; bacitracin (antibiotic) [Roth 1981a]; enzyme preincubated with toxins, e.g. ricin and Viscum album lectin, enhances their inhibitory effects against protein synthesis [Barbieri 1982]; lysophosphatidylcholine [Varandani 1976]
KM in Rattus norvegicus: 0.029 mM for Insulin [Ibbetson 1976]; 0.01 mM for Insulin [Varandani 1989]; 0.016 mM for Insulin [Hern 1983a]; 0.13 mM for reduced dithiothreitol [Spolter 1968]; 0.14 mM for dihydrolipoamide [Spolter 1968]; 0.2 mM for 2-mercaptoethanol [Spolter 1968]; 0.2 mM for dihydrolipoate [Spolter 1968]; 0.27 mM for cysteine [Spolter 1968]; 0.31 mM for GSH [Spolter 1968]; 0.021 mM for Insulin [Varandani 1972]; Km in different tissues for GSH and insulin [Chandler 1972]; 0.003-0.012 mM for Insulin (enzymes from different rat tissues) [Chandler 1972]; 0.8-1.7 mM for GSH (enzyme from different rat tissues) [Chandler 1972]; 0.031 mM for Insulin [Ansorge 1973]; 1.43 mM for GSH [Ansorge 1973]; 0.014 mM for Insulin [Kohnert 1974]; 1.28 mM for GSH [Kohnert 1974]; 0.004 mM for Insulin [Roth 1981a]
Specific activity in Rattus norvegicus: assay methods [Ibbetson 1976, Varandani 1989]; 0.00046-0.0006 µmol/min/mg (insulin-treated and normal rats) [Chowdhary 1983]; hepatic enzyme activity, active and latent, during growth phases and during liver regeneration [Hern 1983a]; 3273 µmol/min/mg (purified enzyme) [Varandani 1972]; tissue distribution [Chandler 1972]; 83 µmol/min/mg [Varandani 1973a]; 458 µmol/min/mg (purified enzyme) [Ansorge 1973]; 9.81 µmol/min/mg [Kohnert 1974]
Localisation in Rattus norvegicus: membrane [Ibbetson 1976, Varandani 1973a]; microsome [Ibbetson 1976, Varandani 1973a, Ansorge 1973, Varandani 1976]; endoplasmic reticulum [Varandani 1989, Chowdhary 1983]; membrane (bound to) [Varandani 1989]; microsome (majority of the enzyme located at) [Varandani 1989]; microsome (weakly bound on cisternal surface of microsomes via phospholipids) [Varandani 1989, Hern 1983b]; secretory granule (of alpha and beta cells of islets of Langerhans) [Varandani 1989]; zymogen granule (of acinar cells) [Varandani 1989]; membrane (plasma membrane) [Varandani 1973b]; membrane (weakly bound to membrane phospholipid components) [Hern 1983b]
Source tissue in Rattus norvegicus: liver [Ibbetson 1976, Varandani 1989, Morris 1988, Chowdhary 1983, Hern 1983a, Spolter 1968, Varandani 1972, Chandler 1972, Varandani 1973a, Ansorge 1973, Varandani 1973b, Hern 1983b, Roth 1981a, Barbieri 1982, Varandani 1976]; adipose tissue [Varandani 1989, Morris 1988, Chandler 1972]; brain [Varandani 1989, Morris 1988, Chandler 1972]; diaphragm [Varandani 1989, Chandler 1972]; heart [Varandani 1989, Varandani 1978, Chandler 1972]; intestine [Varandani 1989, Chandler 1972]; kidney [Varandani 1989, Morris 1988, Chandler 1972]; lens [Varandani 1989]; lung [Varandani 1989, Morris 1988, Chandler 1972]; pancreas [Varandani 1989, Chandler 1972, Varandani 1976]; placenta [Varandani 1989, Hern 1983a]; retina [Varandani 1989]; skeletal muscle [Varandani 1989, Morris 1988, Chandler 1972]; spleen [Varandani 1989, Morris 1988, Chandler 1972]; testis [Varandani 1989, Morris 1988, Chandler 1972]; thymus [Varandani 1989, Chandler 1972]; relative activities of enzyme in various tissues [Chandler 1972]; pancreas (pancreatic islets) [Kohnert 1974, Kohnert 1976]
Post-translational modification in Rattus norvegicus: phospholipoprotein [Varandani 1989]; phospholipoprotein (part of complex) [Varandani 1973a]
Molecular weight in Rattus norvegicus: 3 molecular forms: MW 56000 is the major form, MW 51000 is active and only present in spleen, possibly a proteolytic product of 56000 MW protein, MW 67000 is possibly a precursor of 56000 MW protein [Varandani 1989]; 63000 Da (gel filtration) [Varandani 1972]; 50000-55000 Da (gel filtration) [Ansorge 1973]; 60000 Da (SDS-PAGE, a 120000 MW protein also found) [Ansorge 1973]; 120000 Da (SDS-PAGE, MW 60000 determined for the main component) [Ansorge 1973]
pH optimum in Rattus norvegicus: 7.5 (GSH) [Spolter 1968]; 9 (DL-dihydrolipoate) [Spolter 1968]; 7 [Ansorge 1973]; 7.2 [Kohnert 1974]
Temperature optimum in Rattus norvegicus: 37 °C (assay at) [Chandler 1972, Varandani 1973a, Hern 1983b]; 25 °C (assay at) [Ansorge 1973]
Thermal stability in Rattus norvegicus: 37 °C (phosphate buffer, 5 h without loss of activity) [Spolter 1968]
Stability in Rattus norvegicus: EDTA 5mM, 37°C, phosphate buffer, total loss of activity within 30-60 min, can partially be prevented by NADPH [Spolter 1968]; metal ions required for activity and maintenance of the proper conformation of the enzyme [Spolter 1968]; EDTA stabilizes during purification [Ansorge 1973]
Cloning in Rattus norvegicus: characterization of cDNA for human glutathione-insulin transhydrogenase, amino acid sequence analysis, 94% homology to rat amino acid sequence [Morris 1988]
Names used in Rattus norvegicus: glutathione-insulin transhydrogenase EC 1.8.4.2 and protein disulfide-isomerase EC 5.3.4.1 activities are not both catalyzed by a single enzyme species [Ibbetson 1976]; GIT [Varandani 1989, Morris 1988]; the two activities, cleavage and formation of protein-disulfide bonds, present alternate activities of the same enzyme [Varandani 1989, Varandani 1978]; thiol:protein-disulfide oxidoreductase EC 1.8.4.2 and thiol:protein-disulfide isomerase EC 5.3.4.1 are immunological identical [Varandani 1989, Varandani 1978]

Protein in Bos taurus: studied in [Hillson 1980a, Varandani 1989, Varandani 1978, Chandler 1972, Chandler 1973, Schneider 1967, Varandani 1974a, Bjelland 1983, Bjelland 1987, Bjelland 1984, Varandani 1968, Chandler 1975a, Moss 1980, Pace 1985, Pace 1979, Varandani 1975, Carmichael 1977, Hillson 1980b, Lambert 1983, Varandani 1976, Morin 1978, Varandani 1985, Chandler 1975b]; ox [Hawkins 1976, Barbieri 1982]; steer [Tomizawa 1971]
Reaction and mechanism in Bos taurus: 2 glutathione + protein-disulfide = glutathione-disulfide + protein-dithiol (random and allosteric mechanism via multiple distinct reaction sites) [Varandani 1978]; 2 glutathione + protein-disulfide = glutathione-disulfide + protein-dithiol (random mechanism) [Chandler 1975b]
Natural substrates and products in Bos taurus: GSH + protein disulfide -> GSSG + protein-dithiol (physiological function) [Varandani 1989]; GSH + protein disulfide -> GSSG + protein-dithiol (reductive degradation and assembly of proteins) [Varandani 1989]; GSH + protein disulfide -> GSSG + protein-dithiol (modulation of enzymatic activity from latent to active form and vice versa) [Varandani 1989]; GSH + protein disulfide -> GSSG + protein-dithiol (feedback control via insulin in the liver) [Varandani 1989]
Substrates and products in Bos taurus: glutathione-insulin transhydrogenase EC 1.8.4.2 and protein disulfide-isomerase EC 5.3.4.1 activities are not both catalyzed by a single enzyme species [Hillson 1980a, Hawkins 1976, Hillson 1980b]; GSH + insulin -> GSSG + reduced insulin chain A and B [Hawkins 1976, Chandler 1972, Chandler 1973, Schneider 1967, Varandani 1974a, Bjelland 1983, Bjelland 1987, Bjelland 1984, Varandani 1968, Barbieri 1982, Chandler 1975a, Moss 1980, Pace 1985, Pace 1979, Varandani 1975, Carmichael 1977, Hillson 1980b, Tomizawa 1971, Lambert 1983, Varandani 1976, Morin 1978, Varandani 1985, Chandler 1975b]; GSH + protein disulfide -> GSSG + protein-dithiol [Hawkins 1976, Varandani 1989, Varandani 1978, Chandler 1972, Schneider 1967, Varandani 1974a, Bjelland 1983, Bjelland 1987, Bjelland 1984, Varandani 1968, Barbieri 1982, Chandler 1975a, Moss 1980, Pace 1985, Varandani 1975, Carmichael 1977, Hillson 1980b, Lambert 1983, Varandani 1976, Morin 1978, Varandani 1985]; 2,3-dimercaptopropanol + protein disulfide -> 2,3-dimercaptopropanol disulfide + protein-dithiol [Varandani 1989, Chandler 1975b]; cysteamine + protein disulfide -> ? [Varandani 1989, Schneider 1967]; dihydrolipoic acid + protein disulfide -> ? [Varandani 1989]; GSH + insulin -> GSSG + reduced insulin chain A and B (proinsulin) [Varandani 1989, Varandani 1978]; GSH + oxytoxin -> ? [Varandani 1989, Varandani 1978, Morin 1978]; GSH + vasopressin -> ? [Varandani 1989, Varandani 1978, Morin 1978]; the two activities, cleavage and formation of protein-disulfide bonds, present alternate activities of the same enzyme [Varandani 1989, Varandani 1978, Bjelland 1983, Lambert 1983]; immunoglobulin IgM and IgG [Varandani 1989, Varandani 1978]; scrambled lysozyme [Varandani 1989, Varandani 1978]; thiol:protein-disulfide oxidoreductase EC 1.8.4.2 and thiol:protein-disulfide isomerase EC 5.3.4.1 are immunological identical [Varandani 1989, Varandani 1978, Bjelland 1983]; enzyme also catalyzes reactivation and folding of protein containing incorrectly paired disulfide bond, e.g.: scrambled ribonuclease [Varandani 1989, Varandani 1978, Morin 1978]; scrambled trypsin inhibitor and proinsulin [Varandani 1978]; GSH + protein disulfide -> GSSG + protein-dithiol (protein disulfide: e.g. of alcohol dehydrogenase, hexokinase, fructose-1,6-diphosphatase, malate dehydrogenase, glyceraldehyde phosphate dehydrogenase, glycerol phosphate dehydrogenase) [Chandler 1973]; GSSG + reduced ribonuclease -> GSH + oxidized ribonuclease [Chandler 1973, Morin 1978, Chandler 1975b]
Substrates and products in Bos taurus: 2-mercaptoethanol + protein disulfide -> 2-mercaptoethanol disulfide + protein-dithiol [Schneider 1967, Morin 1978, Chandler 1975b]; L-cysteine + protein disulfide -> cystine + protein-dithiol [Schneider 1967, Bjelland 1987, Morin 1978]; reduction of ricin and other plant thiols [Barbieri 1982]; reduction of choleragen [Moss 1980]; GSH + protein disulfide <=> GSSG + protein-dithiol [Pace 1979, Chandler 1975b]; GSH + protein disulfide -> GSSG + protein-dithiol (prolactin is a poor substrate) [Tomizawa 1971]; dithiothreitol + protein disulfide -> ? [Morin 1978, Chandler 1975b]; GSH + vasotocin -> ? [Morin 1978]; dihydrolipoate + protein disulfide -> ? [Chandler 1975b]
Metals and ions in Bos taurus: phosphate (enhances activity) [Lambert 1983]
Activators (+) in Bos taurus: Chelating agents (e.g. EDTA, EGTA, 8-hydroxyquinoline, 1,10-phenanthroline, activation) [Varandani 1989, Varandani 1985]; EDTA (and other chelating agents activate) [Varandani 1989, Varandani 1985]; overview [Varandani 1989]; phosphatidylethanolamine (activates at low concentration) [Varandani 1989, Chandler 1972]; Phospholipids (slight activation by all phospholipids tested except for phosphatidic acid and phosphatidylserine, highest activation by phosphatidylethanolamine) [Varandani 1976]; EDTA (activation negated by metal ions) [Varandani 1985]; histidine (activates, activation negated by metal ions) [Varandani 1985]
Inhibitors (-) in Bos taurus: Aprotinin [Varandani 1989]; bacitracin [Varandani 1989]; Ca2+ (slight) [Varandani 1989, Morin 1978]; Cu2+ [Varandani 1989, Tomizawa 1971, Morin 1978]; Hg2+ [Varandani 1989, Tomizawa 1971, Morin 1978, Varandani 1985]; lysolecithin [Varandani 1989, Varandani 1978]; overview [Varandani 1989]; Ni2+ (slight) [Varandani 1989]; phosphatidic acid [Varandani 1989, Varandani 1978, Varandani 1976]; Se2+ [Varandani 1989, Varandani 1985]; Zn2+ [Varandani 1989]; deoxycholate [Varandani 1978, Morin 1978]; iodoacetamide (treatment with thiol prior to incubation with GSH and substrate: no inhibition, preincubation with GSH and thiol reagent: inhibition) [Varandani 1968]; iodoacetate (treatment with thiol prior to incubation with GSH and substrate: no inhibition, preincubation with GSH and thiol reagent: inhibition) [Varandani 1968]; N-ethylmaleimide (treatment with thiol prior to incubation with GSH and substrate: no inhibition, preincubation with GSH and thiol reagent: inhibition) [Varandani 1968]; enzyme preincubated with toxins, e.g. ricin and Viscum album lectin, enhances their inhibitory effects against protein synthesis [Barbieri 1982]; glucagon [Varandani 1975]; Insulin analogs (competitive inhibition of insulin degradation, overview) [Varandani 1975]; Oxytoxin [Varandani 1975]; Scrambled forms of ribonuclease and lysozyme (inhibition of insulin degradation) [Varandani 1975]; Vasopressin [Varandani 1975]; N-acetyl-L-tyrosine ethyl ester [Tomizawa 1971]; ribonuclease [Tomizawa 1971]; lysophosphatidylcholine [Varandani 1976]; Mg2+ (slight inhibition) [Morin 1978]; Zn2+ (slight inhibition) [Morin 1978]; Ca2+ [Varandani 1985]; GSSG (product inhibition) [Chandler 1975b]; overview product inhibition [Chandler 1975b]; S-Sulfonated A-chain or B-chain of insulin (product inhibition) [Chandler 1975b]
KM in Bos taurus: 0.01 mM for Insulin [Varandani 1989]; comparison of Km values in different assay methods [Chandler 1975a]; Km values for insulin at various fixed thiol concentrations and for various thiol compounds at fixed insulin concentrations [Chandler 1975b]
Specific activity in Bos taurus: 0.01 µmol/min/mg (purified enzyme) [Hawkins 1976]; assay methods [Varandani 1989, Chandler 1975a]; 758 µmol/min/mg (purified enzyme) [Chandler 1972]; 6000 µmol/min/mg (purified enzyme) [Schneider 1967]; specific activity in bovine tissues [Bjelland 1987]; 6 µmol/min/mg (highest activity of all bovine tissues) [Bjelland 1987]; 16000 µmol/min/mg (purified enzyme) [Bjelland 1984]; 0.00081 µmol/min/mg [Hillson 1980b]
Source tissue in Bos taurus: liver [Hillson 1980a, Hawkins 1976, Varandani 1989, Chandler 1972, Schneider 1967, Bjelland 1983, Bjelland 1987, Bjelland 1984, Barbieri 1982, Moss 1980, Pace 1985, Pace 1979, Carmichael 1977, Hillson 1980b, Tomizawa 1971, Varandani 1976]; heart [Varandani 1989, Varandani 1978, Chandler 1972, Bjelland 1987]; kidney [Varandani 1989, Chandler 1972, Bjelland 1987]; pancreas [Varandani 1989, Chandler 1972, Chandler 1973, Varandani 1974a, Bjelland 1987, Varandani 1968, Varandani 1975, Varandani 1976, Varandani 1985, Chandler 1975b]; relative activities of enzyme in various tissues [Chandler 1972, Bjelland 1987]; aorta [Bjelland 1987]; lymph node [Bjelland 1987]; parotid gland [Bjelland 1987]; rumen [Bjelland 1987]; spinal cord [Bjelland 1987]
Post-translational modification in Bos taurus: glycoprotein (bovine pancreas: 1.6% carbohydrate) [Varandani 1974a]; glycoprotein (bovine liver: 12% carbohydrate) [Carmichael 1977]; glycoprotein [Morin 1978]
Subunits in Bos taurus: trimer (enzyme contains 3 amino-terminal residues, therefore might be composed of 3 polypeptide chains or subunits) [Varandani 1974a]; dimer (2 * 60000, SDS-PAGE, dimerization after prolonged storage at -20°C, freeze-thawing or heating at 60°C, monomers held together by an intermolecular disulfide bond) [Pace 1979]; monomer (1 * 60000, SDS-PAGE) [Pace 1979]; monomer (1 * 62500, SDS-PAGE) [Carmichael 1977]
Molecular weight in Bos taurus: 150000-200000 Da (gel filtration) [Schneider 1967]; 54000 Da (amino acid sequence determination) [Varandani 1974a]; 58000 Da (gel filtration) [Varandani 1968]; 60000 Da (SDS-PAGE, polyacrylamide disc-gel electrophoresis) [Pace 1985]; 60000 Da (1 * 60000, SDS-PAGE) [Pace 1979]; 60000 Da (2 * 60000, SDS-PAGE, dimerization after prolonged storage at -20°C, freeze-thawing or heating at 60°C, monomers held together by an intermolecular disulfide bond) [Pace 1979]; 120000 Da (MW 180000 also found in traces, monomer has MW 60000) [Pace 1979]; 60000 Da (sedimentation equilibrium centrifugation) [Carmichael 1977]; 62500 Da (1 * 62500, SDS-PAGE) [Carmichael 1977]; 92000 Da (gel filtration) [Carmichael 1977]; 37000 Da (gel filtration) [Hillson 1980b]
pH optimum in Bos taurus: 7.5 [Schneider 1967, Morin 1978]; 7.5-8.5 [Tomizawa 1971]; 7.8 [Lambert 1983]
pH range in Bos taurus: 6.5-8.5 [Schneider 1967]; 6.2-10.2 (pH 6.2: about 10% of activity maximum, pH 10.2: about 20% of activity maximum) [Morin 1978]
Temperature optimum in Bos taurus: 37 °C (assay at) [Chandler 1972, Varandani 1968, Chandler 1975a, Pace 1979]
Thermal stability in Bos taurus: 60 °C (30 min, 30% loss of activity) [Tomizawa 1971]; 80 °C (30 min, about 60% loss of activity) [Tomizawa 1971]; 60 °C (30 min, 50% loss of activity) [Morin 1978]; 65 °C (30 min, 90% loss of activity) [Morin 1978]
Stability in Bos taurus: dimerization after prolonged storage at -20°C, freeze-thawing or heating at 60°C [Pace 1979]; EDTA stabilizes during purification [Morin 1978]; GSH, 10 mM, enhances heat stability [Morin 1978]; insulin, 0.087 mM, decreases heat stability [Morin 1978]
Storage in Bos taurus: -25°C, pH 7.5, phosphate buffer, months without loss of activity [Schneider 1967]
Purification in Bos taurus: partially [Hawkins 1976, Pace 1985, Hillson 1980b]
Names used in Bos taurus: glutathione-insulin transhydrogenase EC 1.8.4.2 and protein disulfide-isomerase EC 5.3.4.1 activities are not both catalyzed by a single enzyme species [Hillson 1980a, Hawkins 1976, Hillson 1980b]; GIT [Varandani 1989]; the two activities, cleavage and formation of protein-disulfide bonds, present alternate activities of the same enzyme [Varandani 1989, Varandani 1978, Bjelland 1983, Lambert 1983]; thiol:protein-disulfide oxidoreductase EC 1.8.4.2 and thiol:protein-disulfide isomerase EC 5.3.4.1 are immunological identical [Varandani 1989, Varandani 1978, Bjelland 1983]; disulphide interchange enzyme [Bjelland 1987]

References:
[Hillson 1980a] Hillson, D.A.; Freedman, R.B. Resolution of protein disulphide-isomerase and glutathione-insulin transhydrogenase activities by covalent chromatography (1980), Biochem. J., 191, 373-388.
[Hawkins 1976] Hawkins, H.C.; Freedman, R.B. Thiol-protein disulphide oxidoreductases. Differences between protein disulphide-isomerase and glutathione-insulin transhydrogenase activities in ox liver (1976), Biochem. J., 159, 385-393.
[Ibbetson 1976] Ibbetson, A.L.; Freedman, R.B. Thiol-protein disulphide oxidoreductases. Assay of microsomal membrane-bound glutathione-insulin transhydrogenase and comparison with protein disulphide-isomerase (1976), Biochem. J., 159, 377-384.
[Varandani 1989] Varandani, P.T. Glutathione-insulin transhydrogenase (protein-disulfide interchange enzyme) (1989), Coenzymes and cofactors, Glutathione, Chem. Biochem. Med. Aspects Pt. A (Dolphin D, Poulson R, Avromonic O, eds. ) John Wiley & Sons, New York, 3, 753-765.
[Varandani 1978] Varandani, P.T. Mechanistic and structural aspects of glutathione-insulin transhydogenase (protein-disulfide interchange enzyme) (1978), Dev. Biochem., 1, 29-42.
[Morris 1988] Morris, J.I.; Varandani, P.T. Characterization of a cDNA for human glutathione-insulin transhydrogenase (protein-disulfide isomerase/oxidoreductase) (1988), Biochim. Biophys. Acta, 949, 169-180.
[Chowdhary 1983] Chowdhary, B.K.; Smith, G.D.; Mahler, R.; Peters, T.J. Studies on the subcellular localization and role of glutathione-insulin transhydrogenase in rat liver (1983), Biosci. Rep., 3, 323-329.
[Hern 1983a] Hern, E.P.; Varandani, P.T. Nonlatent and latent hepatic glutathione-insulin transhydrogenase activity during perinatal development and liver regeneration in rats and in rat placenta (1983), Biochem. Biophys. Res. Commun., 116, 909-915.
[Spolter 1968] Spolter, P.D.; Vogel, J.M. Rat-liver thiol: protein-disulphide oxidoreductase (1968), Biochim. Biophys. Acta, 167, 525-537.
[Varandani 1972] Varandani, P.T. Insulin degradation. I. Purification and properties of glutathione-insulin transhydrogenase of rat liver (1972), Biochim. Biophys. Acta, 286, 126-135.
[Chandler 1972] Chandler, M.L.; Varandani, P.T. Insulin degradation. II. The widespread distribution of glutathione-insulin transhydrogenase in the tissues of the rat (1972), Biochim. Biophys. Acta, 286, 136-145.
[Varandani 1973a] Varandani, P.T. Insulin degradation. V. Unmasking of glutathione-insulin transhydrogenase in rat liver microsomal membrane (1973), Biochim. Biophys. Acta, 304, 642-659.
[Chandler 1973] Chandler, M.L.; Varandani, P.T. Insulin degradation. 8. Protein thiols as co-substrates for glutathione-insulin transhydrogenase (1973), Biochim. Biophys. Acta, 320, 258-266.
[Ansorge 1973] Ansorge, S.; Bohley, P.; Kirschke, H.; Langner, J.; Wiederanders, B.; Hanson, H. Metabolism of insulin and glucagon. Glutathione-insulin transhydrogenase from microsomes of rat liver (1973), Eur. J. Biochem., 32, 27-35.
[Varandani 1973b] Varandani, P.T. Insulin degradation. X. Identification of insulin degrading activity of rat liver plasma membrane as glutathione-insulin transhydrogenase (1973), Biochem. Biophys. Res. Commun., 55, 689-696.
[Hern 1983b] Hern, E.P.; Varandani, P.T. Topology of glutathione-insulin transhydrogenase in rat liver microsomes (1983), Biochim. Biophys. Acta, 732, 170-178.
[Kohnert 1974] Kohnert, K.D.; Hahn, H.J.; Zuhlke, H.; Schmidt, S.; Fiedler, H. Breakdown of exogenous insulin by Langerhans islets of the pancreas in vitro (1974), Biochim. Biophys. Acta, 338, 68-77.
[Schneider 1967] Schneider, F.; Schauer, R.; Martini, O.; Hahn, J. Reversibility of glutathione-insulin-transhydrogenation (protein disulfide-reductase reaction) (1967), Hoppe-Seyler's Z. Physiol. Chem., 348, 391-400.
[Varandani 1974a] Varandani, P.T. Insulin degradation. XII. The amino acid composition, amino-terminal, and carbohydrate content of beef pancreatic glutathione-insulin transhydrogenase (1974), Biochim. Biophys. Acta, 371, 577-581.
[Bjelland 1983] Bjelland, S.; Wallevik, K.; Kroll, J.; Dixon, J.E.; Morin, J.E.; Freedman, R.B.; Lambert, N.; Varandani, P.T.; Nafz, M.A. Immunological identity between bovine preparations of thiol:protein-disulphide oxidoreductase, glutathione-insulin transhydrogenase and protein-disulphide isomerase (1983), Biochim. Biophys. Acta, 747, 197-199.
[Bjelland 1987] Bjelland, S. Tissue distribution and molecular heterogeneity of bovine thiol:protein-disulphide oxidoreductase (disulphide interchange enzyme) (1987), Comp. Biochem. Physiol. B, 87, 907-914.
[Bjelland 1984] Bjelland, S.; Foltmann, B.; Wallevik, K. Purification of thiol:protein-disulfide oxidoreductase from bovine liver (1984), Anal. Biochem., 142, 463-466.
[Roth 1981a] Roth, R.A. Bacitracin: an inhibitor of the insulin degrading activity of glutathione-insulin transhydrogenase (1981), Biochem. Biophys. Res. Commun., 98, 431-438.
[Varandani 1968] Varandani, P.T.; Plumley, H. Mechanism of action of glutathione-insulin transhydrogenase. Presence of a functional sulfhydryl group for activity (1968), Biochim. Biophys. Acta, 151, 273-275.
[Barbieri 1982] Barbieri, L.; Batelli, M.G.; Stirpe, F. Reduction of ricin and other plant toxins by thiol:protein disulfide oxidoreductases (1982), Arch. Biochem. Biophys., 216, 380-383.
[Chandler 1975a] Chandler, M.L.; Varandani, P.T. Insulin degradation. XV. Use of different assay methods for the study of mechanism of action of glutathione-insulin transhydrogenase (1975), Biochim. Biophys. Acta, 397, 307-317.
[Moss 1980] Moss, J.; Stanley, S.J.; Morin, J.E.; Dixon, J.E. Activation of choleragen by thiol: protein disulfide oxidoreductase (1980), J. Biol. Chem., 255, 11085-11087.
[Pace 1985] Pace, M.; Pietta, P.G.; Fiorino, A.; Pocaterra, E.; Dixon, J.E. Nonspecific reaction of a thiol: protein disulfide oxidoreductase with the disulfide bonds of insulin (1985), Experientia, 41, 1332-1335.
[Pace 1979] Pace, M.; Dixon, J.E. The nature of the multiple forms of bovine thiol:protein disulfide oxidoreductase (1979), Int. J. Pept. Protein Res., 14, 409-413.
[Varandani 1975] Varandani, P.T.; Nafz, M.A.; Chandler, M.L.; Biochemistry 14, 2115-2120 (1975) Interaction of insulin analogs, glucagon, growth hormone, vasopressin, oxytocin, and scrambled forms of ribonuclease and lysozyme with glutathione-insulin transhydrogenase (thiol: protein-disulfide oxidoreductase): dependence upon conformation
[Carmichael 1977] Carmichael, D.F.; Morin, J.E.; Dixon, J.E. Purification and characterization of a thiol:protein disulfide oxidoreductase from bovine liver (1977), J. Biol. Chem., 252, 7163-7167.
[Hillson 1980b] Hillson, D.A.; Freedman, R.B. Bovine liver thiol-protein disulphide oxidoreductases. An alternative method for differential purification and resolution of protein disulphide-isomerase and glutathione-insulin transhydrogenase (1980), Biochem. J., 191, 389-393.
[Tomizawa 1971] Tomizawa, H.H. Glutathione-insulin transhydrogenase (steer liver) (1971), Methods Enzymol., 17B, 515-519.
[Kohnert 1976] Kohnert, K.D.; Jahr, H.; Schmidt, S.; Hahn, H.J.; Zuhlke, H. Demonstration of insulin degradation by thiol-protein disulfide oxidoreductase (glutathione-insulin transhydrogenase) and proteinases of pancreatic islets (1976), Biochim. Biophys. Acta, 422, 254-259.
[Lambert 1983] Lambert, N.; Freedman, R.B. Kinetics and specificity of homogeneous protein disulphide-isomerase in protein disulphide isomerization and in thiol-protein-disulphide oxidoreduction (1983), Biochem. J., 213, 235-243.
[Varandani 1976] Varandani, P.T.; Nafz, M.A. Interaction of glutathione-insulin transhydrogenase (disulfide interchange enzyme) with phospholipids (1976), Biochim. Biophys. Acta, 438, 358-369.
[Morin 1978] Morin, J.E.; Carmichael, C.F.; Dixon, J.E. Characterization, kinetics and comparative properties of thiol:protein disulfide oxidoreductase (1978), Arch. Biochem. Biophys., 189, 354-363.
[Varandani 1985] Varandani, P.T.; Nafz, M.A. Inhibition of glutathione-insulin transhydrogenase by metal ions and activation by histidine and other chelating agents (1985), Biochim. Biophys. Acta, 832, 7-13.
[Chandler 1975b] Chandler, M.L.; Varandani, P.T. Kinetic analysis of the mechanism of insulin degradation by glutathione-insulin transhydrogenase (thiol: protein-disulfide oxidoreductase) (1975), Biochemistry, 14, 2107-2115.